Nfkbiz: innate immunity interactions
Curated in InnateDB. Organism: Mus musculus.

- Il6 physically interacts with Nfkbiz (physical interaction; Il6 dna). chromatin immunoprecipitation assays, macrophage, ascites, PMID 15241416
- Nfkbiz interacts with Cebpd (physical association; Nfkbiz dna). chromatin immunoprecipitation array, macrophage, bone marrow, PMID 19270711
- Nfkbiz interacts with Il6 (physical association; Il6 dna). chromatin immunoprecipitation assays, monocyte, PMID 15241416; chromatin immunoprecipitation assays, peritoneal macrophage, PMID 16413922; chromatin immunoprecipitation assay, dendritic cell, bone marrow, PMID 26287468
- Nfkbiz interacts with Nfkb1 (physical association). coimmunoprecipitation, peritoneal macrophage, peritoneum, PMID 15241416; two hybrid, PMID 20211142